Relations of Homo sapiens ALOX5 in PhosphoSitePlus, through Pathway Commons

ALOX5 has its phosphorylation controlled by CAMK2A [PMID 10779545, 11844797, 12205041, 12670876, 16165096, 18978352 and 3 more]; FGR [PMID 24860872]; HCK [PMID 24860872]; MAPK1 [PMID 12205041, 12670876, 24860872, 36682398]; MAPK3 [PMID 12205041, 12670876, 24860872, 36682398]; MAPKAPK2 [PMID 10779545, 11844797, 12205041, 12670876, 16165096, 18978352 and 3 more]; PRKACA [PMID 10779545, 11844797, 12205041, 12670876, 15280375, 16165096 and 6 more]; YES1 [PMID 24860872].